Inosine-5'-monophosphate dehydrogenase (guaB, PA3770); also called IMP dehydrogenase, IMPD, IMPDH

Organism: Pseudomonas aeruginosa PAO1
General function: Involved in catalytic activity
Specific function: Inosine 5'-phosphate + NAD(+) + H(2)O = xanthosine 5'-phosphate + NADH

Reactions:
6-Thioinosine-5'-monophosphate + NAD + Water <=> 6-Thioxanthine 5'-monophosphate + NADH + Hydrogen ion

Metabolites:
Hydrogen ion; Inosinic acid; NAD; NADH; Water; Xanthylic acid

Gene Ontology:
Function: catalytic activity; IMP dehydrogenase activity; oxidoreductase activity; oxidoreductase activity, acting on CH-OH group of donors; oxidoreductase activity, acting on the CH-OH group of donors, NAD or NADP as acceptor
Process: metabolic process; oxidation reduction